Left side:
- 2-(5Z,8Z,11Z,14Z)-eicosatetraenoyl-sn-glycero-3-phosphoethanolamine [2-arachidonoyl-sn-glycero-3-phosphoethanolamine zwitterion]: CHEBI:76091; formula C25H44NO7P, charge 0; SMILES CCCCC/C=C\C/C=C\C/C=C\C/C=C\CCCC(=O)O[C@H](CO)COP(=O)([O-])OCC[NH3+]
- AH2 [hydrogen donor]: CHEBI:17499; formula H2R, charge 0; SMILES [H]*[H]
- O2 [dioxygen]: CHEBI:15379; formula O2, charge 0; SMILES O=O
Right side:
- 2-[(11R)-hydroxy-(5Z,8Z,12E,14Z)-eicosatetraenoyl]-sn-glycero-3-phosphoethanolamine [2-[(11R)-hydroxy-(5Z,8Z,12E,14Z)-icosatetraenoyl]-sn-glycero-3-phosphoethanolamine zwitterion]: CHEBI:137580; formula C25H44NO8P, charge 0; SMILES CCCCC/C=C\C=C\[C@H](O)C/C=C\C/C=C\CCCC(=O)O[C@H](CO)COP(=O)([O-])OCC[NH3+]
- A [hydrogen acceptor]: CHEBI:13193; formula R, charge 0; SMILES *
- H2O [water]: CHEBI:15377; formula H2O, charge 0; SMILES O
Reaction SMILES (left to right): CCCCC/C=C\C/C=C\C/C=C\C/C=C\CCCC(=O)O[C@H](CO)COP(=O)([O-])OCC[NH3+].[H]*[H].O=O>>CCCCC/C=C\C=C\[C@H](O)C/C=C\C/C=C\CCCC(=O)O[C@H](CO)COP(=O)([O-])OCC[NH3+].*.[H]O[H]
Status: approved, chemically balanced.

Literature: PMID:27642067

These participants make up RHEA:53672: 2-(5Z,8Z,11Z,14Z)-eicosatetraenoyl-sn-glycero-3-phosphoethanolamine + AH2 + O2 = 2-[(11R)-hydroxy-(5Z,8Z,12E,14Z)-eicosatetraenoyl]-sn-glycero-3-phosphoethanolamine + A + H2O
